# UDP-2-acetamido-2,6-dideoxy-beta-L-lyxo-4-hexulose + NADPH + H+ <=> UDP-2-acetamido-2,6-dideoxy-beta-L-mannose + NADP+
KEGG reaction R12604

## Equation
UDP-2-acetamido-2,6-dideoxy-beta-L-lyxo-4-hexulose + NADPH + H+ <=> UDP-2-acetamido-2,6-dideoxy-beta-L-mannose + NADP+

## Compounds
NADPH (C00005, C21H30N7O17P3)
NADP+ (C00006, C21H29N7O17P3)
H+ (C00080, H)
UDP-2-acetamido-2,6-dideoxy-beta-L-lyxo-4-hexulose (C20769, C17H25N3O16P2)
UDP-2-acetamido-2,6-dideoxy-beta-L-mannose (C22259, C17H27N3O16P2)

## Substrate-product pairs
UDP-2-acetamido-2,6-dideoxy-beta-L-lyxo-4-hexulose / UDP-2-acetamido-2,6-dideoxy-beta-L-mannose (RC00182)

## Enzymes
(EC 1.1.1.-)

## Comment
UDP-4-keto-L-RhaNAc 4-reductase
